A pathway curated in 56 organisms.

Members:
- Alpha-aminoadipate/glutamate carrier protein LysW, 3 proteins
- Alpha-aminoadipate carrier protein LysW, 1 protein
Regulators:
- HTH-type transcriptional regulator LysM, 2 proteins

Sub-pathway: L-alpha-aminoadipate from 2-oxoglutarate
Step 1 of 5:
- Homocitrate synthase (EC 2.3.3.14), 12 proteins: acetyl-CoA + 2-oxoglutarate + H2O = (2R)-homocitrate + CoA + H(+)
- Homocitrate synthase, mitochondrial (EC 2.3.3.14), 4 proteins: acetyl-CoA + 2-oxoglutarate + H2O = (2R)-homocitrate + CoA + H(+)
- Homocitrate synthase, cytosolic isozyme (EC 2.3.3.14), 1 protein: acetyl-CoA + 2-oxoglutarate + H2O = (2R)-homocitrate + CoA + H(+)
Step 2 of 5:
- Aconitate hydratase, mitochondrial (EC 4.2.1.3, 4.2.1.-), 2 proteins: citrate = D-threo-isocitrate; (2R)-homocitrate = cis-homoaconitate + H2O
- Aconitase-ribosomal protein bL21m fusion protein (EC 4.2.1.-), 1 protein: (2R)-homocitrate = cis-homoaconitate + H2O
- Homocitrate dehydratase, mitochondrial (EC 4.2.1.-), 1 protein: (2R)-homocitrate = cis-homoaconitate + H2O
Step 3 of 5:
- Homoaconitase, mitochondrial (EC 4.2.1.36), 19 proteins: (2R,3S)-homoisocitrate = cis-homoaconitate + H2O
- Homoaconitase large subunit (EC 4.2.1.36), 1 protein: (2R,3S)-homoisocitrate = cis-homoaconitate + H2O
- Homoaconitase small subunit (EC 4.2.1.36), 1 protein: (2R,3S)-homoisocitrate = cis-homoaconitate + H2O
Step 4 of 5:
- Isocitrate/homoisocitrate dehydrogenase (EC 1.1.1.286), 3 proteins: (2R,3S)-homoisocitrate + NAD(+) = 2-oxoadipate + CO2 + NADH; D-threo-isocitrate + NAD(+) = 2-oxoglutarate + CO2 + NADH
- Homoisocitrate dehydrogenase (EC 1.1.1.87), 1 protein: (2R,3S)-homoisocitrate + NAD(+) = 2-oxoadipate + CO2 + NADH
- Homoisocitrate dehydrogenase, mitochondrial (EC 1.1.1.87), 1 protein: (2R,3S)-homoisocitrate + NAD(+) = 2-oxoadipate + CO2 + NADH
Step 5 of 5:
- Aromatic/aminoadipate aminotransferase 1 (EC 2.6.1.39, 2.6.1.57), 1 protein: an aromatic L-alpha-amino acid + 2-oxoglutarate = an aromatic oxo-acid + L-glutamate; an aromatic L-alpha-amino acid + 4-methylsulfanyl-2-oxobutanoate = an aromatic oxo-acid + L-methionine; L-2-aminoadipate + 2-oxoglutarate = 2-oxoadipate + L-glutamate
- 2-aminoadipate transaminase (EC 2.6.1.39), 1 protein: L-2-aminoadipate + 2-oxoglutarate = 2-oxoadipate + L-glutamate

Sub-pathway: L-lysine from L-alpha-aminoadipate (Thermus route)
Step 1 of 5:
- Alpha-aminoadipate--LysW ligase LysX (EC 6.3.2.43), 4 proteins: [amino-group carrier protein]-C-terminal-L-glutamate + L-2-aminoadipate + ATP = [amino-group carrier protein]-C-terminal-N-(1,4-dicarboxybutan-1-yl)-L-glutamine + ADP + phosphate + H(+)
Step 2 of 5:
- Putative [LysW]-aminoadipate/[LysW]-glutamate kinase (EC 2.7.2.17, 2.7.2.19), 13 proteins: [amino-group carrier protein]-C-terminal-N-(1,4-dicarboxybutan-1-yl)-L-glutamine + ATP = [amino-group carrier protein]-C-terminal-N-(1-carboxy-5-phosphooxy-5-oxopentan-1-yl)-L-glutamine + ADP; [amino-group carrier protein]-C-terminal-gamma-(L-glutamyl)-L-glutamate + ATP = [amino-group carrier protein]-C-terminal-gamma-(5-phospho-L-glutamyl)-L-glutamate + ADP
- [LysW]-aminoadipate/[LysW]-glutamate kinase (EC 2.7.2.17, 2.7.2.19), 10 proteins: [amino-group carrier protein]-C-terminal-N-(1,4-dicarboxybutan-1-yl)-L-glutamine + ATP = [amino-group carrier protein]-C-terminal-N-(1-carboxy-5-phosphooxy-5-oxopentan-1-yl)-L-glutamine + ADP; [amino-group carrier protein]-C-terminal-gamma-(L-glutamyl)-L-glutamate + ATP = [amino-group carrier protein]-C-terminal-gamma-(5-phospho-L-glutamyl)-L-glutamate + ADP
- [LysW]-aminoadipate kinase (EC 2.7.2.17), 2 proteins: [amino-group carrier protein]-C-terminal-N-(1,4-dicarboxybutan-1-yl)-L-glutamine + ATP = [amino-group carrier protein]-C-terminal-N-(1-carboxy-5-phosphooxy-5-oxopentan-1-yl)-L-glutamine + ADP
Step 3 of 5:
- Putative [LysW]-L-2-aminoadipate/[LysW]-L-glutamate phosphate reductase (EC 1.2.1.103, 1.2.1.106), 17 proteins: [amino-group carrier protein]-C-terminal-N-(1-carboxy-5-oxopentan-1-yl)-L-glutamine + phosphate + NADP(+) = [amino-group carrier protein]-C-terminal-N-(1-carboxy-5-phosphooxy-5-oxopentan-1-yl)-L-glutamine + NADPH + H(+); [amino-group carrier protein]-C-terminal-gamma-(L-glutamyl-5-semialdehyde)-L-glutamate + phosphate + NADP(+) = [amino-group carrier protein]-C-terminal-gamma-(5-phospho-L-glutamyl)-L-glutamate + NADPH + H(+)
- [LysW]-L-2-aminoadipate/[LysW]-L-glutamate phosphate reductase (EC 1.2.1.103, 1.2.1.106), 3 proteins: [amino-group carrier protein]-C-terminal-N-(1-carboxy-5-oxopentan-1-yl)-L-glutamine + phosphate + NADP(+) = [amino-group carrier protein]-C-terminal-N-(1-carboxy-5-phosphooxy-5-oxopentan-1-yl)-L-glutamine + NADPH + H(+); [amino-group carrier protein]-C-terminal-gamma-(L-glutamyl-5-semialdehyde)-L-glutamate + phosphate + NADP(+) = [amino-group carrier protein]-C-terminal-gamma-(5-phospho-L-glutamyl)-L-glutamate + NADPH + H(+)
- [LysW]-L-2-aminoadipate 6-phosphate reductase (EC 1.2.1.103), 2 proteins: [amino-group carrier protein]-C-terminal-N-(1-carboxy-5-oxopentan-1-yl)-L-glutamine + phosphate + NADP(+) = [amino-group carrier protein]-C-terminal-N-(1-carboxy-5-phosphooxy-5-oxopentan-1-yl)-L-glutamine + NADPH + H(+)
- Putative [LysW]-L-2-aminoadipate 6-phosphate reductase (EC 1.2.1.103), 1 protein: [amino-group carrier protein]-C-terminal-N-(1-carboxy-5-oxopentan-1-yl)-L-glutamine + phosphate + NADP(+) = [amino-group carrier protein]-C-terminal-N-(1-carboxy-5-phosphooxy-5-oxopentan-1-yl)-L-glutamine + NADPH + H(+)
Step 4 of 5:
- Putative [LysW]-aminoadipate semialdehyde/glutamate semialdehyde transaminase (EC 2.6.1.118, 2.6.1.124), 6 proteins: [amino-group carrier protein]-C-terminal-gamma-(L-lysyl)-L-glutamate + 2-oxoglutarate = [amino-group carrier protein]-C-terminal-N-(1-carboxy-5-oxopentan-1-yl)-L-glutamine + L-glutamate; [amino-group carrier protein]-C-terminal-gamma-(L-ornithyl)-L-glutamate + 2-oxoglutarate = [amino-group carrier protein]-C-terminal-gamma-(L-glutamyl-5-semialdehyde)-L-glutamate + L-glutamate
- [LysW]-aminoadipate semialdehyde transaminase (EC 2.6.1.118), 3 proteins: [amino-group carrier protein]-C-terminal-gamma-(L-lysyl)-L-glutamate + 2-oxoglutarate = [amino-group carrier protein]-C-terminal-N-(1-carboxy-5-oxopentan-1-yl)-L-glutamine + L-glutamate
- [LysW]-aminoadipate semialdehyde/glutamate semialdehyde transaminase (EC 2.6.1.118, 2.6.1.124), 3 proteins: [amino-group carrier protein]-C-terminal-gamma-(L-lysyl)-L-glutamate + 2-oxoglutarate = [amino-group carrier protein]-C-terminal-N-(1-carboxy-5-oxopentan-1-yl)-L-glutamine + L-glutamate; [amino-group carrier protein]-C-terminal-gamma-(L-ornithyl)-L-glutamate + 2-oxoglutarate = [amino-group carrier protein]-C-terminal-gamma-(L-glutamyl-5-semialdehyde)-L-glutamate + L-glutamate
Step 5 of 5:
- [LysW]-lysine/[LysW]-ornithine hydrolase (EC 3.5.1.130, 3.5.1.132), 9 proteins: [amino-group carrier protein]-C-terminal-gamma-(L-lysyl)-L-glutamate + H2O = [amino-group carrier protein]-C-terminal-L-glutamate + L-lysine; [amino-group carrier protein]-C-terminal-gamma-(L-ornithyl)-L-glutamate + H2O = [amino-group carrier protein]-C-terminal-L-glutamate + L-ornithine
- Putative [LysW]-lysine/[LysW]-ornithine hydrolase (EC 3.5.1.130, 3.5.1.132), 6 proteins: [amino-group carrier protein]-C-terminal-gamma-(L-lysyl)-L-glutamate + H2O = [amino-group carrier protein]-C-terminal-L-glutamate + L-lysine; [amino-group carrier protein]-C-terminal-gamma-(L-ornithyl)-L-glutamate + H2O = [amino-group carrier protein]-C-terminal-L-glutamate + L-ornithine
- [LysW]-lysine hydrolase (EC 3.5.1.130), 3 proteins: [amino-group carrier protein]-C-terminal-gamma-(L-lysyl)-L-glutamate + H2O = [amino-group carrier protein]-C-terminal-L-glutamate + L-lysine

Sub-pathway: L-lysine from L-alpha-aminoadipate (fungal route)
Step 1 of 3:
- L-2-aminoadipate reductase large subunit (EC 1.2.1.31, 1.2.1.95), 4 proteins: (S)-2-amino-6-oxohexanoate + NADP(+) + H2O = L-2-aminoadipate + NADPH + 2 H(+); (S)-2-amino-6-oxohexanoate + NAD(+) + H2O = L-2-aminoadipate + NADH + 2 H(+); (S)-2-amino-6-oxohexanoate + AMP + diphosphate + NADP(+) = L-2-aminoadipate + NADPH + ATP + H(+)
- L-2-aminoadipate reductase (EC 1.2.1.31, 1.2.1.95), 2 proteins: (S)-2-amino-6-oxohexanoate + NADP(+) + H2O = L-2-aminoadipate + NADPH + 2 H(+); (S)-2-amino-6-oxohexanoate + NAD(+) + H2O = L-2-aminoadipate + NADH + 2 H(+); (S)-2-amino-6-oxohexanoate + AMP + diphosphate + NADP(+) = L-2-aminoadipate + NADPH + ATP + H(+)
Step 2 of 3:
- Saccharopine dehydrogenase [NADP(+), L-glutamate-forming] (EC 1.5.1.10), 3 proteins: L-saccharopine + NADP(+) + H2O = (S)-2-amino-6-oxohexanoate + L-glutamate + NADPH + H(+)
- Probable saccharopine dehydrogenase [NADP(+), L-glutamate-forming] (EC 1.5.1.10), 1 protein: L-saccharopine + NADP(+) + H2O = (S)-2-amino-6-oxohexanoate + L-glutamate + NADPH + H(+)
Step 3 of 3:
- Saccharopine dehydrogenase [NAD(+), L-lysine-forming] (EC 1.5.1.7), 8 proteins: L-saccharopine + NAD(+) + H2O = L-lysine + 2-oxoglutarate + NADH + H(+)

Pathway: L-lysine biosynthesis via AAA pathway (amino-acid biosynthesis).
